Pathway: glycolysis
Organism: Sus scrofa (Pig)

Class: Carbohydrate degradation

Sub-pathway: D-glyceraldehyde 3-phosphate and glycerone phosphate from D-glucose
Step 1 of 4: Hexokinase-2, gene HK2, UniProt Q1W674, EC 2.7.1.1
  a D-hexose + ATP => a D-hexose 6-phosphate + ADP + H(+) [RHEA:22740]
  D-fructose + ATP => D-fructose 6-phosphate + ADP + H(+) [RHEA:16125]
  D-glucose + ATP => D-glucose 6-phosphate + ADP + H(+) [RHEA:17825]
  Regulation: Hexokinase activity is specifically inhibited by 2,6-disubstituted glucosamines.
  Location: Mitochondrion outer membrane; Peripheral membrane protein. Cytoplasm, cytosol
  Evidence for the pathway: by similarity
Step 2 of 4: Glucose-6-phosphate isomerase, gene GPI, UniProt P08059, EC 5.3.1.9, 5.1.3.-
  alpha-D-glucose 6-phosphate <=> beta-D-fructose 6-phosphate [RHEA:11816]
  alpha-D-glucose 6-phosphate <=> beta-D-glucose 6-phosphate [RHEA:16249]
  alpha-D-fructose 6-phosphate <=> beta-D-fructose 6-phosphate [RHEA:85579]
  alpha-D-mannose 6-phosphate <=> beta-D-mannose 6-phosphate [RHEA:85583]
  D-glucose 6-phosphate <=> D-mannose 6-phosphate [RHEA:85575]
  Location: Cytoplasm. Secreted
  Function: Isomerase that catalyzes the conversion of alpha-D-glucose-6-phosphate to beta-D-fructose-6-phosphate, the second step in glycolysis, and the reverse reaction in gluconeogenesis, within the cytoplasm (By similarity). Also shows C2-epimerase activity, interconverting D-glucose-6-phosphate (G6P) and D-mannose-6-phosphate (M6P) (By similarity). Also displays anomerase activity, interconverting alpha and beta-anomeric forms of G6P, D-fructose-6-phosphate and M6P (By similarity). In addition to its metabolic role, this enzyme functions extracellularly as a cytokine: acts as autocrine motility factor (AMF), a secreted angiogenic factor that enhances endothelial cell motility. Functions as neuroleukin, a neurotrophic factor supporting the survival of spinal and sensory neurons. Released by lectin-stimulated T-cells to induce immunoglobulin secretion (By similarity).
  Evidence for the pathway: by similarity
Step 3 of 4: ATP-dependent 6-phosphofructokinase, muscle type, gene PFKM, UniProt Q2HYU2, EC 2.7.1.11
  beta-D-fructose 6-phosphate + ATP => beta-D-fructose 1,6-bisphosphate + ADP + H(+) [RHEA:16109]
  Cofactors: Mg(2+)
  Regulation: Allosterically activated by ADP, AMP, or fructose 2,6-bisphosphate, and allosterically inhibited by ATP or citrate.
  Location: Cytoplasm
  Function: Catalyzes the phosphorylation of D-fructose 6-phosphate to fructose 1,6-bisphosphate by ATP, the first committing step of glycolysis.
  Evidence for the pathway: by sequence model

Sub-pathway: D-glyceraldehyde 3-phosphate from glycerone phosphate
Step 1 of 1: Triosephosphate isomerase, gene TPI1, UniProt Q29371, EC 5.3.1.1, 4.2.3.3
  dihydroxyacetone phosphate = methylglyoxal + phosphate [RHEA:17937]
  D-glyceraldehyde 3-phosphate <=> dihydroxyacetone phosphate [RHEA:18585]
  Location: Cytoplasm
  Evidence for the pathway: by sequence model

Sub-pathway: pyruvate from D-glyceraldehyde 3-phosphate
Step 1 of 5: Glyceraldehyde-3-phosphate dehydrogenase, gene GAPDH, UniProt P00355, EC 1.2.1.12, 2.6.99.-
  D-glyceraldehyde 3-phosphate + phosphate + NAD(+) <=> (2R)-3-phospho-glyceroyl phosphate + NADH + H(+) [RHEA:10300]
  S-nitroso-L-cysteinyl-[GAPDH] + L-cysteinyl-[protein] => L-cysteinyl-[GAPDH] + S-nitroso-L-cysteinyl-[protein] [RHEA:66684]
  D-erythrose 4-phosphate + phosphate + NAD(+) = (2R,3R)-1,4-bisphosphoerythronate + NADH + H(+) [RHEA:86563]
  Regulation: Glyceraldehyde-3-phosphate dehydrogenase activity is inhibited by fumarate, via the formation of S-(2-succinyl)cysteine residues.
  Location: Cytoplasm, cytosol. Cytoplasm, cytoskeleton. Nucleus
Step 2 of 5: Phosphoglycerate kinase 1, gene PGK1, UniProt Q7SIB7, EC 2.7.11.1, 2.7.2.3
  (2R)-3-phosphoglycerate + ATP <=> (2R)-3-phospho-glyceroyl phosphate + ADP [RHEA:14801]
  L-seryl-[protein] + ATP = O-phospho-L-seryl-[protein] + ADP + H(+) [RHEA:17989]
  Cofactors: Mg(2+)
  Location: Cytoplasm, cytosol. Mitochondrion matrix
  Evidence for the pathway: by similarity
Step 2 of 5: Phosphoglycerate kinase 2, gene PGK2, UniProt Q6RI85, EC 2.7.2.3
  (2R)-3-phosphoglycerate + ATP <=> (2R)-3-phospho-glyceroyl phosphate + ADP [RHEA:14801]
  Cofactors: Mg(2+)
  Location: Cytoplasm
  Function: Catalyzes the reversible conversion of 1,3-diphosphoglycerate to 3-phosphoglycerate and plays a role in glycolysis and gluconeogenesis. Essential for sperm motility and male fertility but not required for the completion of spermatogenesis.
Step 4 of 5: Beta-enolase, gene ENO3, UniProt Q1KYT0, EC 4.2.1.11
  (2R)-2-phosphoglycerate <=> phosphoenolpyruvate + H2O [RHEA:10164]
  Cofactors: Mg(2+)
  Location: Cytoplasm
  Function: Enolase that catalyzes the conversion of 2-phosphoglycerate to phosphoenolpyruvate in glycolysis and the reverse reaction in gluconeogenesis. Appears to have a function in striated muscle development and regeneration.
  Evidence for the pathway: by similarity
